WASF1
Organism: Homo sapiens
Identifier: Q92558
Protein name: Actin-binding protein WASF1

Regulation collected from pathway and interaction resources:
- NCKAP1 (Nck-associated protein 1) inhibits WASF1 [ACSN, HINT, HPRD, SPIKE, Wang; PMID 12181570, 16212495, 16702231, 9843499, 19363480, 21946561, 33961781, 35271311, 8605018]
- CYFIP2 (Cytoplasmic FMR1-interacting protein 2) inhibits WASF1 [ACSN, HINT, HPRD, SPIKE, Wang; PMID 12181570, 16212495, 16702231, 9843499, 35271311, 16862120, 8605018]
- CDK5 (Cyclin-dependent kinase 5) acts on WASF1 [HPRD, PhosphoSite, REACH, RLIMS-P, Sparser, iPTMnet; PMID 16862120, 20403076, 21944720, 23354023, 25614218, 26634693]
- CYFIP1 (Cytoplasmic FMR1-interacting protein 1) inhibits WASF1 [HINT, Wang; PMID 19363480, 21107423, 21946561, 24439376, 35271311, 36114192]
- CDC42 (Cell division control protein 42 homolog) activates WASF1 [CA1, Cui2007, HPRD, Wang; PMID 10360578, 11052943, 8643625, 12181570, 15834156]
- BAIAP2 (BAR/IMD domain-containing adapter protein 2) activates WASF1 [HINT, IntAct, Lit-BM-17, SIGNOR, SPIKE, Wang; PMID 11130076, 33961781, 35271311, 16713569]
- FYN (Tyrosine-protein kinase Fyn) acts on WASF1 [HPRD, PhosphoPoint, SPIKE; PMID 10532312, 16713569]
- SRC (Proto-oncogene tyrosine-protein kinase Src) activates WASF1 [PhosphoSite, REACH, RLIMS-P, SIGNOR, Sparser, iPTMnet, phosphoELM; PMID 16317717, 23354023]
- ABL1 (Tyrosine-protein kinase ABL1) acts on WASF1 [DOMINO, HPRD, PhosphoPoint, Reactome, SPIKE; PMID 10970852]
- EGFR (Epidermal growth factor receptor) activates WASF1 [CA1, Cui2007, Wang; PMID 9307968]
- GRB2 (Growth factor receptor-bound protein 2) activates WASF1 [CA1, Cui2007, HPRD, HuRI, Wang; PMID 9307968]
- RAC1 (Ras-related C3 botulinum toxin substrate 1) inhibits WASF1 [HPRD, Wang; PMID 9843499]
- SRGAP3 (SLIT-ROBO Rho GTPase-activating protein 3) activates WASF1 [HPRD, SIGNOR; PMID 12447388]
- Signalling regulators without a cited paper, each activates WASF1: E2F1, RAC2, RAC3, TFDP1, TFDP2 [Wang]; MTG1 [Cui2007, Wang]
- Signalling regulators without a cited paper, each inhibits WASF1: NCKAP1L [Wang]
- GATA3 (Trans-acting T-cell-specific transcription factor GATA-3) induces transcription of WASF1 [HTRI, HTRIdb, DoRothEA confidence D; PMID 19559773]
- Phosphorylation at Tyr125 by SRC [KEA, PhosphoSite, REACH, RLIMS-P, SIGNOR, Sparser, phosphoELM; PMID 16317717, 23354023]
- Phosphorylation at Ser310 by CDK5 [HPRD, KEA, PhosphoSite, REACH, Sparser; PMID 16862120, 20403076, 21944720, 23354023, 25614218, 26634693]
- Phosphorylation at Ser397 by CDK5 [HPRD, KEA, REACH, RLIMS-P, Sparser; PMID 16862120, 20403076, 23354023, 25614218, 26634693]
- Phosphorylation at Ser441 by CDK5 [HPRD, KEA, REACH, Sparser; PMID 16862120, 20403076, 21944720, 23354023, 25614218, 26634693]
- Binding partners, no direction known: ABI1 [HINT, HPRD; PMID 26496610, 35271311, 15048123]; ABI2 [Cui2007, HINT, Lit-BM-17, Wang; PMID 19363480, 21107423, 24439376, 33961781, 35271311, 36114192]; ABI3 [HuRI, IntAct; PMID 32296183]; BRK1 [HINT, HPRD, SPIKE, Wang; PMID 12181570, 19363480, 21107423, 24439376, 33961781, 35271311, 36114192, 8605018]; CCDC196 [HuRI, IntAct; PMID 32296183]; CTNNBL1 [Cui2007, Wang]; MAP3K14 [CA1, Cui2007, Wang; PMID 7565724]; NCF1 [HPRD, InnateDB; PMID 12855698]; NCK2 [HINT, HuRI, IntAct; PMID 33961781, 32296183]; PFN1 [HINT, HPRD, IntAct, Lit-BM-17; PMID 35271311, 9843499]; PRKAR2A [HPRD, SPIKE; PMID 10970852]; PSMA7 [Cui2007, Wang]

Intercellular roles and location: intracellular